RHEA:78275: delta-araneosene synthase

Enzyme classification: EC 4.2.3.215, delta-araneosene synthase
Equation: (2E,6E,10E)-geranylgeranyl diphosphate = delta-araneosene + diphosphate
Participants:
- (2E,6E,10E)-geranylgeranyl diphosphate [2-trans,6-trans,10-trans-geranylgeranyl diphosphate(3−)]: CHEBI:58756; formula C20H33O7P2, charge -3; SMILES CC(C)=CCC/C(C)=C/CC/C(C)=C/CC/C(C)=C/COP(=O)([O-])OP(=O)([O-])[O-]
- delta-araneosene [δ-araneosene]: CHEBI:192991; formula C20H32, charge 0; SMILES C/C1=C\C[C@@]2(C)CCC(C(C)C)=C2CC/C(C)=C/CC1
- diphosphate [diphosphate(3−)]: CHEBI:33019; formula HO7P2, charge -3; SMILES O=P([O-])([O-])OP(=O)([O-])O
Reaction SMILES (left to right): CC(C)=CCC/C(C)=C/CC/C(C)=C/CC/C(C)=C/COP(=O)([O-])OP(=O)([O-])[O-]>>C/C1=C\C[C@@]2(C)CCC(C(C)C)=C2CC/C(C)=C/CC1.O=P([O-])([O-])OP(=O)([O-])O
Status: approved, chemically balanced.
Cross-references: MetaCyc RXN-24149; KEGG R13230

Enzymes curated in Swiss-Prot (1 proteins, 1 organisms):
- Colletotrichum gloeosporioides (Anthracnose fungus) (Glomerella cingulata): CgDS, Dolasta-1(15),8-diene synthase (P9WEV7; physiological direction left-to-right; experimental; PMID:30277637)

Literature: PMID:30277637
